EC 3.5.1.42: nicotinamide-nucleotide amidase (BRENDA) (part 2 of 2)

Protein in Vibrio cholerae serotype O1: studied in [Foster 1982]
Natural substrates and products in Vibrio cholerae serotype O1: beta-nicotinamide D-ribonucleotide + H2O -> beta-nicotinate D-ribonucleotide + NH3 (involvement in NAD metabolism) [Foster 1982]
Substrates and products in Vibrio cholerae serotype O1: beta-nicotinamide D-ribonucleotide + H2O -> beta-nicotinate D-ribonucleotide + NH3 [Foster 1982]
Specific activity in Vibrio cholerae serotype O1: 0.07 µmol/min/mg (cell-free extract) [Foster 1982]
Source tissue in Vibrio cholerae serotype O1: cell culture [Foster 1982]

Protein in Homo sapiens: studied in [Hillyard 1981]
Natural substrates and products in Homo sapiens: beta-nicotinamide D-ribonucleotide + H2O -> beta-nicotinate D-ribonucleotide + NH3 (contribution to the recycling pathway of NAD+) [Hillyard 1981]
Substrates and products in Homo sapiens: beta-nicotinamide D-ribonucleotide + H2O -> beta-nicotinate D-ribonucleotide + NH3 [Hillyard 1981]
Source tissue in Homo sapiens: cell culture [Hillyard 1981]; HeLa cell [Hillyard 1981]

Protein in Aspergillus usamii: studied in [Kuwahara 1983]
Natural substrates and products in Aspergillus usamii: nicotinamide ribonucleoside + H2O -> nicotinic acid ribonucleoside + NH3 (highly specific) [Kuwahara 1983]
Source tissue in Aspergillus usamii: cell culture [Kuwahara 1983]
Molecular weight in Aspergillus usamii: 33000 Da (gel filtration) [Kuwahara 1983]

Protein in Aspergillus awamori / Aspergillus flavus / Aspergillus oryzae / Athelia rolfsii / Fusarium oxysporum / Rhizopus arrhizus / Trichoderma deliquescens: studied in [Kuwahara 1983]
Natural substrates and products in Aspergillus awamori / Aspergillus flavus / Aspergillus oryzae / Athelia rolfsii / Fusarium oxysporum / Rhizopus arrhizus / Trichoderma deliquescens: nicotinamide ribonucleoside + H2O -> nicotinic acid ribonucleoside + NH3 (highly specific) [Kuwahara 1983]
Source tissue in Aspergillus awamori / Aspergillus flavus / Aspergillus oryzae / Athelia rolfsii / Fusarium oxysporum / Rhizopus arrhizus / Trichoderma deliquescens: cell culture [Kuwahara 1983]

Protein in Thermus thermophilus HB8 / ATCC 27634 / DSM 579: TTHA1820 (Q5SHB0) (gene cinA) [Karuppiah 2014]
Natural substrates and products in Thermus thermophilus HB8 / ATCC 27634 / DSM 579: beta-nicotinamide D-ribonucleotide + H2O -> beta-nicotinate D-ribonucleotide + NH3 [Karuppiah 2014]
Substrates and products in Thermus thermophilus HB8 / ATCC 27634 / DSM 579: CinA is a bifunctional enzyme exhibiting both nicotinamide mononucleotide deamidase and ADP-ribose diphosphatase activities, ligand binding structures and catalytic mechanism analysis for both activities, overview [Karuppiah 2014]

Protein in Agrobacterium fabrum ATCC 33970 / Agrobacterium fabrum C58: cinA (A9CJ26) (i.e. Agrobacterium tumefaciens strain C58) [Martinez-Monino 2017]
Natural substrates and products in Agrobacterium fabrum ATCC 33970 / Agrobacterium fabrum C58: nicotinamide mononucleotide + H2O -> nicotinate mononucleotide + NH3 [Martinez-Monino 2017]
Substrates and products in Agrobacterium fabrum ATCC 33970 / Agrobacterium fabrum C58: nicotinamide mononucleotide + H2O -> nicotinate mononucleotide + NH3 (NaMN binding site, structure, overview) [Martinez-Monino 2017]

Natural substrates and products in Thermus thermophilus DSM 579: beta-nicotinamide D-ribonucleotide + H2O -> beta-nicotinate D-ribonucleotide + NH3 [Karuppiah 2014]
Substrates and products in Thermus thermophilus DSM 579: CinA is a bifunctional enzyme exhibiting both nicotinamide mononucleotide deamidase and ADP-ribose diphosphatase activities, ligand binding structures and catalytic mechanism analysis for both activities, overview [Karuppiah 2014]

Protein in Oceanobacillus iheyensis HTE831: cinA (Q8EQR8) (gene pncC) [Sanchez-Carron 2013]
Natural substrates and products in Oceanobacillus iheyensis HTE831: beta-nicotinamide D-ribonucleotide + H2O -> beta-nicotinate D-ribonucleotide + NH3 (absolute specific for) [Sanchez-Carron 2013]

Protein in no activity in Oryctolagus cuniculus / no activity in Saccharomyces cerevisiae: studied in [Imai 1973]

Protein in Thermococcus kodakarensis ATCC BAA-918 / Thermococcus kodakarensis JCM 12380: TK1650 (Q5JIT6) (i.e. Pyrococcus kodakaraensis strain KOD1) [Hachisuka 2018]

References:
[Kuwahara 1983] Kuwahara, M.; Ishida, Y.; Okatani, M. Nicotinamide nucleoside amidase activity, a novel deamidating reaction in NAD metabolism, in Aspergillus fungi (1983), J. Ferment. Technol., 61, 61-66.
[Foster 1982] Foster, J.W.; Brestel, C. NAD metabolism in Vibrio cholerae (1982), J. Bacteriol., 149, 368-371.
[Hillyard 1981] Hillyard, D.; Rechsteiner, M.; Manlapaz-Ramos, P.; Imperial, J.S.; Cruz, L.J.; Olivera, B.M. The pyridine nucleotide cycle. Studies in Escherichia coli and the human cell line D98/AH2 (1981), J. Biol. Chem., 256, 8491-8497.
[Imai 1973] Imai, T. Purification and properties of nicotinamide mononucleotide amidohydrolase from Azotobacter vinelandii (1973), J. Biochem., 73, 139-153.
[Karuppiah 2014] Karuppiah, V.; Thistlethwaite, A.; Dajani, R.; Warwicker, J.; Derrick, J.P. Structure and mechanism of the bifunctional CinA enzyme from Thermus thermophilus (2014), J. Biol. Chem., 289, 33187-33197.
[Sanchez-Carron 2013] Sanchez-Carron, G.; Martinez-Monino, A.B.; Sola-Carvajal, A.; Takami, H.; Garcia-Carmona, F.; Sanchez-Ferrer, A. New insights into the phylogeny and molecular classification of nicotinamide mononucleotide deamidases (2013), PLoS ONE, 8, e82705.
[Hachisuka 2018] Hachisuka, S.I.; Sato, T.; Atomi, H. Hyperthermophilic archaeon Thermococcus kodakarensis utilizes a four-step pathway for NAD+ salvage through nicotinamide deamination (2018), J. Bacteriol., 200, e00785-17 .
[Martinez-Monino 2017] Martinez-Monino, A.B.; Zapata-Perez, R.; Garcia-Saura, A.G.; Gil-Ortiz, F.; Perez-Gilabert, M.; Sanchez-Ferrer, A. Characterization and mutational analysis of a nicotinamide mononucleotide deamidase from Agrobacterium tumefaciens showing high thermal stability and catalytic efficiency (2017), PLoS ONE, 12, e0174759 .